Possible Homo sapiens genes, matched automatically to the figure's text: MDM2, GLI2, NUP62CL, CSF2, SPOP, POR, CDON, SLC6A6, RET, NOX4, TSC2, FLI1, SETDB1, IL21, DNM2, PAK2, IL18RAP, JAK3, KIF3A, IL15, CHRNA1, ENG, LAMA2, IGF1R, TBXA2R, CD4

Caption: MAP2K5-centered gene clusters exclusively based on pathway and physical interactions. The data was filtered by eliminating colocalization, coexpression, genetic interactions, and shared protein domains from the clustering criteria, but maintaining physical and pathway interactions. Shades of red represent the level of upregulation, and green represents downregulation of each gene. Red lines represent pathway associations, and green lines represent associations based on protein physical interactions. A group attributes layout was applied to discriminate p values and scores. Scores can be also identified by the size of individual nodes. Genes grouped on the left had lower p values, and highest scores than genes on the right. Genes in the center of the left group were the ones with highest scores, or highest number of connectors
Paper: Astrocyte-specific overexpressed gene signatures in response to methamphetamine exposure in vitro. Nikki Bortell, et al. J Neuroinflammation. 2017;14:49. PMC5345234, Fig. 5
Pathway figure: MAP2K5-centered gene clusters exclusively based on pathway and physical interactions
